ccbe1 (ZFIN:ZDB-GENE-090506-7)
Organism: Danio rerio
Type: Gene Ontology causal activity model

Annotated activities:
- ccbe1 acts causally upstream of or within sprouting angiogenesis [genetic interaction: PMID 24069224]
- ccbe1 acts causally upstream of or within lymph vessel development [mutant phenotype: PMID 25533206]
- ccbe1 acts causally upstream of or within blood vessel morphogenesis [genetic interaction: PMID 24523457]
- ccbe1 acts causally upstream of or within vascular endothelial growth factor signaling pathway [genetic interaction: PMID 25814692]
- ccbe1 acts causally upstream of or within lymphangiogenesis [mutant phenotype: PMID 24903752]
- ccbe1 acts causally upstream of or within venous endothelial cell migration involved in lymph vessel development [genetic interaction: PMID 24523457]